EC 3.1.21.10: crossover junction endodeoxyribonuclease (BRENDA) (part 4 of 4)

Protein in Lambdavirus lambda: studied in [Sharples 2004]
Substrates and products in Lambdavirus lambda: DNA + H2O -> ? (Rap mediates symmetrical resolution of 50bp and chi Holliday structures containing larger homologous cores) [Sharples 2004]
Metals and ions in Lambdavirus lambda: Co2+ (minor junction cleavage) [Sharples 2004]; Mg2+ (required for chi DNA cleavage, 0.1 mM is sufficient to promote stacking of the junction arms, at 1 mM no Rap-junction complexes were detected) [Sharples 2004]; Mn2+ (required for chi DNA cleavage, reduced preference for cleavage in Mn2+ relative to Mg2+ on chi compared to small DNA substrates) [Sharples 2004]
Storage in Lambdavirus lambda: -80°C, Tris-HCl buffer, 50% glycerol [Sharples 2004]
Cloning in Lambdavirus lambda: expression in Escherichia coli containing pMALc2 [Sharples 2004]
Purification in Lambdavirus lambda: amylose and heparin agarose chromatography of MBP-Rap, Rap29K, Rap-S and Rap17K [Sharples 2004]
Names used in Lambdavirus lambda: RAP [Sharples 2004]

Protein in Caenorhabditis elegans: studied in [Agostinho 2013]
Natural substrates and products in Caenorhabditis elegans: DNA + H2O -> hydrolyzed DNA [Agostinho 2013]
Names used in Caenorhabditis elegans: GEN1 [Agostinho 2013]; HIM-6 [Agostinho 2013]; HJ resolving enzyme [Agostinho 2013]; Holliday junction resolvase [Agostinho 2013]; MUS-81 [Agostinho 2013]; SLX-1 [Agostinho 2013]; XPF-1 [Agostinho 2013]

Protein in Staphylococcus aureus: studied in [Pereira 2013]
Function in Staphylococcus aureus: malfunction (enzyme depletion results in the appearance of cells with compact nucleoids, septa formed over the DNA and anucleate cells. Enzyme-depleted cells also show increased septal recruitment of the DNA translocase SpoIIIE, presumably to resolve chromosome segregation defects. Additionally cells are more sensitive to DNA damaging agents such as mitomycin C or UV radiation) [Pereira 2013]; physiological function (the enzyme is required for chromosome segregation and DNA damage repair) [Pereira 2013]
Names used in Staphylococcus aureus: crossover junction endodeoxyribonuclease [Pereira 2013]; HJ resolvase [Pereira 2013]; Holliday junction resolvase [Pereira 2013]; RecU [Pereira 2013]

Protein in Thermochaetoides thermophila: G0RYN2 [Liu 2018, Zhou 2019]
Substrates and products in Thermochaetoides thermophila: DNA + H2O -> ? (binding to junctions in dimeric form, introducing symmetrical bilateral cleavages, the second of which is accelerated to promote productive resolution) [Liu 2018]; DNA + H2O -> ? (the enzyme uses multivalency to keep the Holliday junction dynamic) [Zhou 2019]
Subunits in Thermochaetoides thermophila: dimer [Liu 2018, Zhou 2019]
Crystal structure in Thermochaetoides thermophila: hanging drop vapor diffusion at 7°C [Liu 2018]
Cloning in Thermochaetoides thermophila: expression in Escherichia coli BL21 (DE3) RIL [Liu 2018]
Names used in Thermochaetoides thermophila: GEN1 [Zhou 2019]

Protein in Pseudomonas aeruginosa: studied in [Hu 2020]
Substrates and products in Pseudomonas aeruginosa: the enzyme specifically binds to the Holliday junction DNA and preferentially cleaves it at the consensus 5'-TTC-3' [Hu 2020]
Metals and ions in Pseudomonas aeruginosa: Mg2+ (preferred divalent metal cofactor) [Hu 2020]
pH optimum in Pseudomonas aeruginosa: 8-9 [Hu 2020]
Temperature range in Pseudomonas aeruginosa: 37-60 °C (elevated temperatures (37-60°C) boost the catalytic activity of the enzyme) [Hu 2020]
Names used in Pseudomonas aeruginosa: Holliday junction resolvase [Hu 2020]; RuvC [Hu 2020]

Protein in Physcomitrium patens: studied in [Kobayashi 2020]
Function in Physcomitrium patens: malfunction (enzyme depletion induces ectopic recombination between short dispersed repeats in plastidial DNA and disorganizes thylakoid membranes in plastid) [Kobayashi 2020]; physiological function (the enzyme functions in the double-strand break repair and resolves Hollidays in mitochondria) [Kobayashi 2020]
Localisation in Physcomitrium patens: plastid [Kobayashi 2020]
Names used in Physcomitrium patens: DNA HJ resolvase [Kobayashi 2020]; Holliday junction resolvase [Kobayashi 2020]; MOC1 [Kobayashi 2020]

Protein in Geobacillus stearothermophilus: studied in [BRENDA reference 682597]
Variants in Geobacillus stearothermophilus: R13M (mutant is used to include a second methionine in addition to Met-56) [BRENDA reference 682597]
Subunits in Geobacillus stearothermophilus: dimer [BRENDA reference 682597]
Crystal structure in Geobacillus stearothermophilus: the structure of Hjc is determined by using multiple-wavelength anomalous dispersion to a resolution of 2.15A [BRENDA reference 682597]
Cloning in Geobacillus stearothermophilus: for expression in Escherichia coli [BRENDA reference 682597]
Names used in Geobacillus stearothermophilus: RecU Holliday junction resolvase [BRENDA reference 682597]

Protein in Aeropyrum pernix: hjc (Q9YEX2) [Neef 2002]
Substrates and products in Aeropyrum pernix: DNA + H2O -> ? (cleaves the Holliday junction in a symmetrical mode by introducing two nicks in opposite strands across the junction. Cleavage of fixed cruciform DNA CFK1a11 and CFK1a01 which allows a branch migration over ten nucleotides. The pair of opposite strands are 01/0.3 and 02/04 in CFK1a01 and 11/13 and 12/14 in CFK1a11. CFK1a11 is cleaved at identical positions, three nucleotides 3' of the junction. Strong bias for cleavage axis 12/14 with more than 80% of the substrate being cleaved, while only less than 10% along axis 11713 is cleaved. CFK1a01 is cleaved along both axes with equal efficiency, cleavage positions) [Neef 2002]
Cloning in Aeropyrum pernix: overexpression in Escherichia coli BL21 [Neef 2002]
Names used in Aeropyrum pernix: Ape-Hjc [Neef 2002]; Holliday junction-resolving enzymes [Neef 2002]

Protein in Methanocaldococcus jannaschii: studied in [Neef 2002]
Substrates and products in Methanocaldococcus jannaschii: DNA + H2O -> ? (cleaves the Holliday junction in a symmetrical mode by introducing two nicks in opposite strands across the junction. Cleavage of fixed cruciform DNA CFK1a11 and CFK1a01 which allows a branch migration over ten nucleotides. The pair of opposite strands are 01/0.3 and 02/04 in CFK1a01 and 11/13 and 12/14 in CFK1a11. CFK1a11 is cleaved at identical positions, three nucleotides 3' of the junction. Strong bias for cleavage axis 12/14 with more than 80% of the substrate being cleaved, while only less than 10% along axis 11713 is cleaved. CFK1a01 is cleaved more efficiently along the 01/04 axis, cleavage positions) [Neef 2002]
Cloning in Methanocaldococcus jannaschii: overexpression in Escherichia coli BL21 [Neef 2002]
Names used in Methanocaldococcus jannaschii: Holliday junction-resolving enzymes [Neef 2002]; Mja-Hjc [Neef 2002]

Protein in Methanothermobacter thermautotrophicus: studied in [Neef 2002]
Substrates and products in Methanothermobacter thermautotrophicus: DNA + H2O -> ? (cleaves the Holliday junction in a symmetrical mode by introducing two nicks in opposite strands across the junction. Cleavage of fixed cruciform DNA CFK1a11 and CFK1a01 which allows a branch migration over ten nucleotides. The pair of opposite strands are 01/0.3 and 02/04 in CFK1a01 and 11/13 and 12/14 in CFK1a11. CFK1a11 is cleaved at identical positions, three nucleotides 3' of the junction. Strong bias for cleavage axis 12/14 with more than 80% of the substrate being cleaved, while only less than 10% along axis 11713 is cleaved. CFK1a01 is cleaved along both axes with equal efficiency, cleavage positions) [Neef 2002]
Cloning in Methanothermobacter thermautotrophicus: overexpression in Escherichia coli BL21 [Neef 2002]
Names used in Methanothermobacter thermautotrophicus: Holliday junction-resolving enzymes [Neef 2002]; Mth-Hjc [Neef 2002]

Protein in Pyrococcus abyssi: hjc (Q9V0H1) [Neef 2002]
Substrates and products in Pyrococcus abyssi: DNA + H2O -> ? (cleaves the Holliday junction in a symmetrical mode by introducing two nicks in opposite strands across the junction. Cleavage of fixed cruciform DNA CFK1a11 and CFK1a01 which allows a branch migration over ten nucleotides. The pair of opposite strands are 01/0.3 and 02/04 in CFK1a01 and 11/13 and 12/14 in CFK1a11. CFK1a11 is cleaved at identical positions, three nucleotides 3' of the junction. Strong bias for cleavage axis 12/14 with more than 80% of the substrate being cleaved, while only less than 10% along axis 11713 is cleaved. CFK1a01 is cleaved along both axes with equal efficiency, cleavage positions) [Neef 2002]
Cloning in Pyrococcus abyssi: overexpression in Escherichia coli BL21 [Neef 2002]
Names used in Pyrococcus abyssi: Holliday junction-resolving enzymes [Neef 2002]; Pab-Hjc [Neef 2002]

Protein in Pyrococcus horikoshii: studied in [Neef 2002]
Substrates and products in Pyrococcus horikoshii: DNA + H2O -> ? (cleaves the Holliday junction in a symmetrical mode by introducing two nicks in opposite strands across the junction. Cleavage of fixed cruciform DNA CFK1a11 and CFK1a01 which allows a branch migration over ten nucleotides. The pair of opposite strands are 01/0.3 and 02/04 in CFK1a01 and 11/13 and 12/14 in CFK1a11. CFK1a11 is cleaved at identical positions, three nucleotides 3' of the junction. Strong bias for cleavage axis 12/14 with more than 80% of the substrate being cleaved, while only less than 10% along axis 11713 is cleaved. CFK1a01 is cleaved along both axes with equal efficiency, cleavage positions) [Neef 2002]
Cloning in Pyrococcus horikoshii: overexpression in Escherichia coli BL21 [Neef 2002]
Names used in Pyrococcus horikoshii: Holliday junction-resolving enzymes [Neef 2002]; Pho-Hjc [Neef 2002]

Protein in Saccharolobus solfataricus P2: hje (Q97YX6) (P2) [Kvaratskhelia 2001]; hjc (Q7LXU0) [Kvaratskhelia 2000b]
Substrates and products in Saccharolobus solfataricus P2: DNA + H2O -> hydrolyzed DNA (synthetic mobile four way junction Jbm5 as a substrate. The Hjc activity cleaves all four strands of the junction, three nucleotides 3' of the point of strand exchange. Sulfolobus solfataricus has two Holliday junction resolving enzymes with different specificity: the cellular Hjc enzyme, and in addition the Hjr enzyme (probably of viral origin)) [Kvaratskhelia 2001]; DNA + H2O -> ? (a fixed junction with heterologous arms and a defined point of strand exchange. Holliday junction resolving enzyme Hjccleaves all four strands of the junction, three nucleotides 3' of the point of the strand exchange. Holliday junction resolving enzyme Hje cleaves only two strands, two nucleotides 3' of the junction centre. Hje is specific for strands that adopt a continous conformation in the stacked form of the junction) [Kvaratskhelia 2001]; Holliday junction in DNA + H2O -> ? (Sulfolobus has two distinct junction resolving enzymes, Hjc and Hje, with differing substrate specificities. The Hje and Hjc activities display pronounced differences in their patterns of cleavage of the junction, and no nucleotide positions are cleaved by both enzymes. Whilst Hje introduces multiple nicks in each arm of the mobile junction Jbm5, Hjc cuts each arm at only a single site. Hje introduces paired nicks on only the continuous h and x strands of the fixed junction J3, two nucleotides 3' of the point of strand exchange. In contrast, recombinant Hjc cleaves all four strands of the junction, with cleavage three nucleotides 3' of the junction centre) [Kvaratskhelia 2000b]

Protein in Mesocricetus auratus: cell lines irs3, irs1, irs1SF and V79 [Liu 2004]
Substrates and products in Mesocricetus auratus: DNA + H2O -> ? (holliday structure) [Liu 2004]
Source tissue in Mesocricetus auratus: ovary cell line [Liu 2004]
Names used in Mesocricetus auratus: HJ resolvase [Liu 2004]; RAD51C [Liu 2004]

Protein in Bos taurus / Cricetulus griseus / poxviridae: studied in [White 1997b]
Natural substrates and products in Bos taurus / Cricetulus griseus / poxviridae: DNA + H2O -> hydrolyzed DNA (holliday structure) [White 1997b]
Substrates and products in Bos taurus / Cricetulus griseus / poxviridae: DNA + H2O -> hydrolyzed DNA [White 1997b]

Protein in Mycobacterium tuberculosis H37Rv: ruvA (P9WGW3), ruvB (P9WGW1) (P9WGW3: RuvA, P9WGW1: RuvB, RuvAB Holliday junction resolvase complex) [Long 2015]; studied in [Thakur 2021]
Natural substrates and products in Mycobacterium tuberculosis H37Rv: the enzyme exhibits relaxed substrate specificity, cleaving a variety of branched DNA/RNA substrates. Notably, ATP hydrolysis plays a regulatory role, rendering the enzyme from a canonical Holliday junction resolvase to a DNA/RNA non-sequence specific endonuclease. The enzyme also has ATPase activity [Thakur 2021]

Protein in Thermochaetoides thermophila DSM 1495: G0RYN2 [Liu 2018, Zhou 2019]
Substrates and products in Thermochaetoides thermophila DSM 1495: DNA + H2O -> ? (binding to junctions in dimeric form, introducing symmetrical bilateral cleavages, the second of which is accelerated to promote productive resolution) [Liu 2018]; DNA + H2O -> ? (the enzyme uses multivalency to keep the Holliday junction dynamic) [Zhou 2019]

Protein in Bacillus subtilis YB886: studied in [Carrasco 2005]
Substrates and products in Bacillus subtilis YB886: DNA + H2O -> ? (Holliday structure, RecU stimulates RecA binding to ssDNA and RecA-catalyzed D-loop formation but inhibits RecA-mediated three-strand exchange reaction and ssDNA-dependent dATP or rATP hydrolysis) [Carrasco 2005]

Protein in Thermus thermophilus DSM 579: ruvC (Q5SJC4) [Chen 2013, Gorecka 2013]
Natural substrates and products in Thermus thermophilus DSM 579: DNA + H2O -> hydrolyzed DNA [Chen 2013, Gorecka 2013]

Protein in Bacillus subtilis 168: recU (P39792) [Suzuki 2014]
Natural substrates and products in Bacillus subtilis 168: DNA + H2O -> hydrolyzed DNA [Suzuki 2014]

Protein in Caenorhabditis elegans N2 Bristol: studied in [Agostinho 2013]
Natural substrates and products in Caenorhabditis elegans N2 Bristol: DNA + H2O -> hydrolyzed DNA [Agostinho 2013]

Protein in Sulfolobus islandicus Rey15A: hjc (F0NID3) [Zhai 2017]
Natural substrates and products in Sulfolobus islandicus Rey15A: ATPase SisPINA interacts with SisHjc and coordinates Holliday junction migration and cleavage [Zhai 2017]

Protein in no activity in mammalia: studied in [Garcia 2006]

Protein in Staphylococcus aureus NCTC8325-4: studied in [Pereira 2013]

Protein in Saccharomyces cerevisiae BY4741: YEN1 (P40028) [Oelmezer 2016]

References:
[White 1997b] White, M.F.; Lilley, D.M.J. A holliday junction endonuclease from fission yeast (1997), Biochem. Soc. Trans., 25, S645.
[Neef 2002] Neef, K.; Birkenbihl, R.P.; Kemper, B. Holliday junction-resolving enzymes from eight hyperthermophilic archaea differ in reactions with cruciform DNA (2002), Extremophiles, 6, 359-367.
[Kvaratskhelia 2001] Kvaratskhelia, M.; Wardleworth, B.N.; White, M.F. Multiple Holliday junction resolving enzyme activities in the Crenarchaeota and Euryarchaeota (2001), FEBS Lett., 491, 243-246.
[Garcia 2006] Garcia, A.D.; Otero, J.; Lebowitz, J.; Schuck, P.; Moss, B. Quaternary structure and cleavage specificity of a poxvirus holliday junction resolvase (2006), J. Biol. Chem., 281, 11618-11626.
[Sharples 2004] Sharples, G.J.; Curtis, F.A.; McGlynn, P.; Bolt, E.L. Holliday junction binding and resolution by the Rap structure-specific endonuclease of phage lambda (2004), J. Mol. Biol., 340, 739-751.
[Carrasco 2005] Carrasco, B.; Ayora, S.; Lurz, R.; Alonso, J.C. Bacillus subtilis RecU Holliday-junction resolvase modulates RecA activities (2005), Nucleic Acids Res., 33, 3942-3952.
[Liu 2004] Liu, Y.; Masson, J.Y.; Shah, R.; O'Regan, P.; West, S.C. RAD51C is required for Holliday Junction processing in mammalian cells (2004), Science, 303, 243-246.
[BRENDA reference 682597] BRENDA reference 682597 
[Kvaratskhelia 2000b] Kvaratskhelia, M.; White, M.F. Two Holliday junction resolving enzymes in Sulfolobus solfataricus (2000), J. Mol. Biol., 297, 923-932.
[Pereira 2013] Pereira, A.R.; Reed, P.; Veiga, H.; Pinho, M.G. The Holliday junction resolvase RecU is required for chromosome segregation and DNA damage repair in Staphylococcus aureus (2013), BMC Microbiol., 13, 18.
[Chen 2013] Chen, L.; Shi, K.; Yin, Z.; Aihara, H. Structural asymmetry in the Thermus thermophilus RuvC dimer suggests a basis for sequential strand cleavages during Holliday junction resolution (2013), Nucleic Acids Res., 41, 648-656.
[Gorecka 2013] Gorecka, K.M.; Komorowska, W.; Nowotny, M. Crystal structure of RuvC resolvase in complex with Holliday junction substrate (2013), Nucleic Acids Res., 41, 9945-9955.
[Suzuki 2014] Suzuki, Y.; Endo, M.; Canas, C.; Ayora, S.; Alonso, J.C.; Sugiyama, H.; Takeyasu, K. Direct analysis of Holliday junction resolving enzyme in a DNA origami nanostructure (2014), Nucleic Acids Res., 42, 7421-7428.
[Agostinho 2013] Agostinho, A.; Meier, B.; Sonneville, R.; Jagut, M.; Woglar, A.; Blow, J.; Jantsch, V.; Gartner, A. Combinatorial regulation of meiotic holliday junction resolution in C. elegans by HIM-6 (BLM) helicase, SLX-4, and the SLX-1, MUS-81 and XPF-1 nucleases (2013), PLoS Genet., 9, e1003591.
[Long 2015] Long, Q.; Du, Q.; Fu, T.; Drlica, K.; Zhao, X.; Xie, J. Involvement of Holliday junction resolvase in fluoroquinolone-mediated killing of Mycobacterium smegmatis (2015), Antimicrob. Agents Chemother., 59, 1782-1785 .
[Zhai 2017] Zhai, B.; DuPrez, K.; Doukov, T.I.; Li, H.; Huang, M.; Shang, G.; Ni, J.; Gu, L.; Shen, Y.; Fan, L. Structure and function of a novel ATPase that interacts with Holliday Junction resolvase Hjc and promotes branch migration (2017), J. Mol. Biol., 429, 1009-1029 .
[Liu 2018] Liu, Y.; Freeman, A.; Declais, A.C.; Gartner, A.; Lilley, D.M.J. Biochemical and structural properties of fungal Holliday junction-resolving enzymes (2018), Methods Enzymol., 600, 543-568 .
[Zhou 2019] Zhou, R.; Yang, O.; Declais, A.C.; Jin, H.; Gwon, G.H.; Freeman, A.D.J.; Cho, Y.; Lilley, D.M.J.; Ha, T. Junction resolving enzymes use multivalency to keep the Holliday junction dynamic (2019), Nat. Chem. Biol., 15, 269-275 .
[Oelmezer 2016] Oelmezer, G.; Levikova, M.; Klein, D.; Falquet, B.; Fontana, G.A.; Cejka, P.; Rass, U. Replication intermediates that escape Dna2 activity are processed by Holliday junction resolvase Yen1 (2016), Nat. Commun., 7, 13157 .
[Hu 2020] Hu, Y.; He, Y.; Lin, Z. Biochemical and structural characterization of the Holliday junction resolvase RuvC from Pseudomonas aeruginosa (2020), Biochem. Biophys. Res. Commun., 525, 265-271 .
[Thakur 2021] Thakur, M.; Mohan, D.; Singh, A.K.; Agarwal, A.; Gopal, B.; Muniyappa, K. Novel insights into ATP-stimulated cleavage of branched DNA and RNA substrates through structure-guided studies of the Holliday junction resolvase RuvX (2021), J. Mol. Biol., 433, 167014 .
[Kobayashi 2020] Kobayashi, Y.; Odahara, M.; Sekine, Y.; Hamaji, T.; Fujiwara, S.; Nishimura, Y.; Miyagishima, S.Y. Holliday junction resolvase MOC1 maintains plastid and mitochondrial genome integrity in algae and bryophytes (2020), Plant Physiol., 184, 1870-1883 .